Ras GTPases Modulate Morphogenesis, Sporulation and Cellulase Gene Expression in the Cellulolytic Fungus Trichoderma reesei
Ras GTPases Modulate Morphogenesis, Sporulation and Cellulase Gene Expression in the Cellulolytic Fungus Trichoderma reesei . Jiwei Zhang, et al. PLoS One. 2012;7(11):e48786. PMC3494722, F10

The network described in this work is indicated by black lines, while regulatory relationships described previously are indicated by gray lines. Solid lines indicate genetically determined steps and dashed lines represent hypothesized steps. (A) Activation of GNA3 results in increased cAMP levels, which regulates the PKAC1 to control vegetative growth . Morphogenesis is also regulated by GTPases TrRas1 and TrRas2, which probably act through cAMP-PKAC1 pathway and MAP kinase pathway to regulate filamentation, vegetative growth and sporulation. TrRas1 and TrRas2 possess similar roles in controlling these cellular processes. (B) In the presence of cellulose, TrRas2 senses extracellular signals (e.g., light) and acts through an unidentified pathway to modulate the transcript abundance of transcriptional regulators Xyr1, Ace1 and Cre1, which directly or indirectly regulate the cellulase gene expression. TrRas2 positively influences the transcription of xyr1 and cre1 but negatively influences ace1 expression. Xyr1 (activator) and Ace1 (repressor) subsequently regulate cellulase genes (cbh1 and cbh2) expression. Meanwhile, Ace1 negatively influences the xyr1 expression , while Cre1 has a positive effect on the transcription of xyr1 . In addition, Xyr1 may also be repressed by an unknown element in the presence of glucose; while under cellulose-inducing conditions, the repressor departs from Xyr1 thus making this activator being unrepressing status.

Automatic matches of the figure's words to Homo sapiens gene names (unchecked): ACY1, SGSM3, TNFSF14, ACE
